Type: chemical
Organism: Homo sapiens

Targets:
- [this chemical] down-regulates EGFR by chemical inhibition. Other
- [this chemical] down-regulates ERBB4 by chemical inhibition. Other

Regulator: N-[4-[3-chloro-4-[(3-fluorophenyl)methoxy]anilino]-6-quinazolinyl]-2-propenamide
Identifier: CHEBI:91467